# PMP2, peripheral myelin protein 2 (Macaca mulatta)

Lipid-related gene in the LIPID MAPS Proteome Database (LMP014641). Gene ID 701125. UniProt F7GMK1.

Alternate names: myelin P2 protein;
Map Location: chromosome:8
Similarity: Belongs to the calycin superfamily. Fatty-acid binding protein (FABP) family.
GO function: cholesterol binding (IEA); fatty acid binding (IEA); transporter activity (IEA)
GO process: membrane organization (IEA)
Domains: Calycin; Calycin-like; Cytosolic fatty-acid binding; Lipocalin/cytosolic fatty-acid binding domain